Reaction: D-ribitol-5-phosphate:NAD+ 2-oxidoreductase
KEGG reaction R01524

## Equation
D-Ribitol 5-phosphate + NAD+ <=> D-Ribulose 5-phosphate + NADH + H+

## Compounds
  NAD+ (C00003, C21H28N7O14P2)
  NADH (C00004, C21H29N7O14P2)
  H+ (C00080, H)
  D-Ribulose 5-phosphate (C00199, C5H11O8P)
  D-Ribitol 5-phosphate (C01068, C5H13O8P)

## Substrate-product pairs
  NAD+ / NADH (RC00001)
  D-Ribulose 5-phosphate / D-Ribitol 5-phosphate (RC00089)

## Pathways
  Pentose and glucuronate interconversions (map00040)
  Metabolic pathways (map01100)

## Enzymes
  ribitol-5-phosphate 2-dehydrogenase (EC 1.1.1.137)

## Orthologs
  ribulose-5-phosphate 2-dehydrogenase (K21680)

## Comment
  NADP+ (see R01525)

## Cross-references
  RHEA: 19928
